TRP transport in Acinetobacter baumannii AYE
Subsystem of iCN718, a genome-scale metabolic model of Acinetobacter baumannii AYE. It holds 1 reaction and 3 genes.

- H+ [extracellular space] + L-Tryptophan [extracellular space] -> H+ [cytosol] + L-Tryptophan [cytosol]. L tryptophan reversible transport via proton symport, encoded by ABAYE_RS05610 or ABAYE_RS00900 or ABAYE_RS04155.